Pathway figure: Novel mechanisms Shp-2 used to regulate the IFN-Alpha-induced Jak/Stat1 signalling pathway
Paper: Shp-2 contributes to anti-RSV activity in human pulmonary alveolar epithelial cells by interfering with the IFN-α-induced Jak/Stat1 pathway. Saisai Wang, et al. J Cell Mol Med. 2015 Oct;19(10):2432-2440. PMC4594684, F6
Possible Homo sapiens genes, matched automatically to the figure's text: STAT4, PTPN11, CISH, STAT1, JAK1, STAT5B, STAT6, STAT5A, STAT2, STAT3, IFNA1

Caption: Novel mechanisms Shp-2 used to regulate the IFN-α-induced Jak/Stat1 signalling pathway. The classical IFN-α-induced Jak/Stat1 signalling pathway is shown in green: IFNα/β binds to IFNAR and forms an active complex. The binding of the intracellular domains of IFNAR with Jak1 results in the dimerization and rearrangement of receptor subunits, leading to the activation of associated Jaks by autophosphorylation and the further activation of Stat1 protein. Following phosphorylation, activated Stat1 forms heterodimers and then translocates into the nucleus where they initiate the transcription of IFN-stimulated genes. (A) Shp-2 is recognized as a negative player in the IFN-α-induced-Jak-Stat1 signalling pathway through its direct dephosphorylation of p-stat1. (B) Shp-2 might indirectly positively regulates the IFN-α-induced Jak-Stat1 pathway by interfering with SOCS by (1) Shp-2 competing with SOCS for the same binding site in IFNAR, possibly because of the same SH2 domain possessed by Shp-2 and SOCS, preventing the binding of SOCS proteins to IFNAR and the consequential down regulation of Jak/Stat activity and (2) Shp-2 dephosphorylating active Jak, which leads to the loss of a target site in Jak for SOCS proteins for degradation through the ubiquitin–proteasome pathway.
